# flagellar protein FlbA
KEGG ortholog K02382
Symbol: flbA
